Diablo: innate immunity interactions
Curated in InnateDB. Organism: Mus musculus.

- Htra2, Diablo and Rnf31 physically associate with Cd40 (physical association). anti bait coimmunoprecipitation, B cell, B-lymphoma cell line, PMID 20614026